EC 5.3.2.1, phenylpyruvate tautomerase (SABIO-RK enzyme)
Other names: phenylpyruvate keto---enol-isomerase; phenylpyruvic keto-enol isomerase
Class: Isomerases > Intramolecular oxidoreductases > Interconverting keto- and enol- groups

Reactions measured:
- Phenylpyruvate <-> Enol-Phenylpyruvate
- 3-(4-Hydroxyphenyl)pyruvate <-> 4-Hydroxy-enol-phenylpyruvate